Penicillin G biosynthesis in Lysobacter lactamgenus

Class: Antibiotic biosynthesis

Sub-pathway: penicillin G from L-alpha-aminoadipate and L-cysteine and L-valine
Step 2 of 3: Isopenicillin N synthase, gene pcbC, UniProt Q48739, EC 1.21.3.1
  N-[(5S)-5-amino-5-carboxypentanoyl]-L-cysteinyl-D-valine + O2 = isopenicillin N + 2 H2O [RHEA:22428]
  Cofactors: Fe cation, L-ascorbate
